Source: MetaCyc pathway diagram

Processes:
1. acetyl-CoA + spermine => H+ + N1-acetylspermine + coenzyme A
   catalysed by: SSAT
2. O2 + N1-acetylspermine + H2O => hydrogen peroxide + 3-acetamidopropanal + spermidine
   catalysed by: APAO
3. O2 + spermine + H2O => hydrogen peroxide + 3-aminopropanal + spermidine
   catalysed by: non-specific polyamine oxidase; spermine oxidase [peroxisome]; PAOh1; non-specific polyamine oxidase [peroxisome] (needs or is activated by FAD [peroxisome]) (inhibited by putrescine [peroxisome], aminoguanidine [peroxisome], guazatine [peroxisome])
4. acetyl-CoA + spermidine => coenzyme A + H+ + N1-acetylspermidine
   catalysed by: SpeG (inhibited by N1, N8-bis(ethyl)spermidine, N1, N12-bis(ethyl)spermine); SSAT (inhibited by N1,N11-bis(ethyl)norspermine)
5. N1-acetylspermidine + H2O + O2 => 3-acetamidopropanal + putrescine + hydrogen peroxide
   catalysed by: non-specific polyamine oxidase; APAO (needs or is activated by FAD) (inhibited by N, N1-bis-(prop-2-ynyl)-1,4-diaminobutane, N, N1-bis-(buta-2,3-dienyl)-1,4-diaminobutane)

This is the pathway spermine and spermidine degradation I

Identifier: PWY-6117
